Candidate Homo sapiens genes, from OCR of the figure and alias matching: FADS2, ACSL1, TG, PC, PEMT

Caption: The proposed hepatic metabolic pathway and altered gene expression by treatment with ezetimibe (white arrow) in a rat model of obesity and type 2 diabetes. Abbreviations: ACSL1: long-chain acyl-coenzyme A synthetase 1; CCTα: CTP:phosphpocholine cytidylyltransferase alpha; DGAT: diacylglycerol acyltransferase; ELOVL5: elongation of very long chain fatty acids protein 5; FADS2: fatty acid desaturase 2; FATP5: fatty acid transport protein 5; L-FABP: liver fatty acid-binding protein; LPCAT: lysophosphatidylcholine acyltransferase; PC: phosphatidylcholine; PE: phosphatidylethanolamine; PEMT: phosphatidylethanolamine N-methyl-transferase; PLA2: phospholipase A2; PC-PLC: PC-specific phospholipase C.
Paper: Ezetimibe, Niemann-Pick C1 like 1 inhibitor, modulates hepatic phospholipid metabolism to alleviate fat accumulation. Hyekyung Yang, et al. Front Pharmacol. 2024;15:1406493. PMC11215075, F5
Pathway figure: Ezetimibe, Niemann-Pick C1 like 1 inhibitor, modulates hepatic phospholipid metabolism to alleviate fat accumulation
